Reaction: 17beta-Estradiol-6-carboxymethyloxime-Bovine serum albumin-Fluorescein isothiocyanate + Estradiol-binding site <-> Binding site-ligand complex (SABIO-RK)

Homo sapiens: enzyme. Source: Estradiol membrane binding sites on human breast cancer cell lines. Use of a fluorescent estradiol conjugate to demonstrate plasma membrane binding systems (PMID 3025520).
  - 17beta-Estradiol-6-carboxymethyloxime-Bovine serum albumin-Fluorescein isothiocyanate + Estradiol-binding site => Binding site-ligand complex; tissue MCF-7 cell
  - 17beta-Estradiol-6-carboxymethyloxime-Bovine serum albumin-Fluorescein isothiocyanate + Estradiol-binding site => Binding site-ligand complex; tissue MCF-7 cell; 37 °C; Kd(17beta-Estradiol-6-carboxymethyloxime-Bovine serum albumin-Fluorescein isothiocyanate) 4e-07 M, concentration(17beta-Estradiol-6-carboxymethyloxime-Bovine serum albumin-Fluorescein isothiocyanate) 4e-08 to 1e-06 M, Hill coefficient(17beta-Estradiol-6-carboxymethyloxime-Bovine serum albumin-Fluorescein isothiocyanate) 2.6
  - 17beta-Estradiol-6-carboxymethyloxime-Bovine serum albumin-Fluorescein isothiocyanate + Estradiol-binding site => Binding site-ligand complex; tissue MDA-MB-231 cell; 37 °C; Hill coefficient(17beta-Estradiol-6-carboxymethyloxime-Bovine serum albumin-Fluorescein isothiocyanate) 2.1, concentration(17beta-Estradiol-6-carboxymethyloxime-Bovine serum albumin-Fluorescein isothiocyanate) 4e-08 to 1e-06 M, Kd(17beta-Estradiol-6-carboxymethyloxime-Bovine serum albumin-Fluorescein isothiocyanate) 2.4e-07 M